Fcrl5: innate immunity interactions
Curated in InnateDB. Organism: Mus musculus.

Complex of 3 interactors (physical association). anti bait coimmunoprecipitation, B cell, PMID 23509253